MNXR200022: reaction in the MetaNetX namespace

Reaction: 6-oxoprostaglandin E1 (MNXM10389) + H(+) (MNXM1) + NADPH (MNXM738702) = 6-oxoprostaglandin F1alpha (MNXM1103704) + NADP(+) (MNXM5)
Mass and charge balanced.
Compounds:
- 6-oxoprostaglandin E1 (MNXM10389; chebi:28269), C20H32O6, charge 0, SMILES CCCCC[C@H](O)/C=C/[C@H]1[C@H](O)CC(=O)[C@@H]1CC(=O)CCCCC(=O)O
- H(+) (MNXM1; mnx:PROTON), H, charge 1, SMILES [H+]
- NADPH (MNXM738702; chebi:57783), C21H26N7O17P3, charge -4, SMILES NC(=O)C1=CN([C@@H]2O[C@H](COP(=O)([O-])OP(=O)([O-])OC[C@H]3O[C@@H](N4C=NC5=C4N=CN=C5N)[C@H](OP(=O)([O-])[O-])[C@@H]3O)[C@@H](O)[C@H]2O)C=CC1
- 6-oxoprostaglandin F1alpha (MNXM1103704; chebi:28158), C20H34O6, charge 0, SMILES CCCCC[C@H](O)/C=C/[C@@H]1[C@@H](CC(=O)CCCCC(=O)O)[C@@H](O)C[C@H]1O
- NADP(+) (MNXM5; chebi:58349), C21H25N7O17P3, charge -3, SMILES NC(=O)C1=CC=C[N+]([C@@H]2O[C@H](COP(=O)([O-])OP(=O)([O-])OC[C@H]3O[C@@H](N4C=NC5=C4N=CN=C5N)[C@H](OP(=O)([O-])[O-])[C@@H]3O)[C@@H](O)[C@H]2O)=C1

The same reaction in each source database:
- MetaCyc RXN-23399: 6-oxoprostaglandin F1alpha + NADP+ => 6-oxo-prostaglandin E1 + NADPH + H+
